Organism: Homo sapiens

Regulation collected from pathway and interaction resources:
1. Binding partners, no direction known: CCDC85B [HPRD, SPIKE; PMID 16189514]; HLCS [HINT, HuRI, IntAct; PMID 33961781, 32296183]

Intercellular roles and location: intracellular

Target: SPATA46
Identifier: Q5T0L3
Protein name: Spermatogenesis-associated protein 46